Pathway: 2-deoxy-D-ribose 1-phosphate degradation
Organism: Bacillus thuringiensis (strain Al Hakam)

Class: Carbohydrate degradation

Sub-pathway: D-glyceraldehyde 3-phosphate and acetaldehyde from 2-deoxy-alpha-D-ribose 1-phosphate
Step 1 of 2: Phosphopentomutase, gene deoB (BALH_3705), UniProt A0RI91, EC 5.4.2.7
  2-deoxy-alpha-D-ribose 1-phosphate = 2-deoxy-D-ribose 5-phosphate [RHEA:27658]
  alpha-D-ribose 1-phosphate = D-ribose 5-phosphate [RHEA:18793]
  Cofactors: Mn(2+)
  Location: Cytoplasm
  Function: Isomerase that catalyzes the conversion of deoxy-ribose 1-phosphate (dRib-1-P) and ribose 1-phosphate (Rib-1-P) to deoxy-ribose 5-phosphate (dRib-5-P) and ribose 5-phosphate (Rib-5-P), respectively.
  Evidence for the pathway: by sequence model
